Organism: Homo sapiens
Source: CORUM
Cell line: RPMI-8226 cells
Purification: coimmunoprecipitation
Reference: PMID 37473901

Subunits (2):
- LGR4 (leucine rich repeat containing G protein-coupled receptor 4): Leucine-rich repeat-containing G-protein coupled receptor 4
- TGFB1 (transforming growth factor beta 1): Transforming growth factor beta-1 proprotein

Complex: LGR4-TGFB1 complex
Mechanistic studies revealed that LGR4 could interact with TGF-beta1 and regulate TGF-beta1 expression, thereby activating the TGF-beta1/Smad signaling pathway and promoting MM progression (PMID: 37473901). Transforming growth factor beta-1 proprotein is post-translationally cleaved into latency-associated peptide and transforming growth factor beta-1, the protein in this complex is transforming growth factor beta-1.
Functions: transforming growth factor beta receptor signaling pathway; G protein-coupled receptor signaling pathway
Disease: Multiple myeloma (MM) is a common hematologic malignancy that remains incurable. LGR4 was significantly upregulated in MM tissues and cells. In vitro and in vivo experiments showed that knockdown of LGR4 significantly inhibited proliferation of MM cells, promoted apoptosis and arrested cell cycle in G1. Overexpression showed the opposite effect (PMID: 37473901).
